A KEGG ortholog group

Functional classification
  KEGG Orthology (KO) > Brite Hierarchies > Protein families: signaling and cellular processes > GTP-binding proteins
  GTP-binding proteins > Heterotrimeric G-proteins > Gamma Subunits > Gamma [OT]

Name of this ortholog: guanine nucleotide-binding protein subunit gamma 3, plant
KEGG ortholog K24773
Symbol: GG3

Genes in model organisms
  Arabidopsis thaliana (thale cress): AGG3
  Oryza sativa japonica (Japanese rice): 4345752, 4347178, 9269602

References
  Wolfenstetter S et al. Evidence for an unusual transmembrane configuration of AGG3, a class C Ggamma subunit of Arabidopsis. Plant J 81:388-98 (2015) PMID:25430066
